Organism: Danio rerio
Source: UbiBrowser, known E3 ligase substrates

Substrates (1):
- cdhr1a (cadherin related family member 1a): PMID 33330480

E3 family: RING
E3 ubiquitin ligase: siah1 (siah E3 ubiquitin protein ligase 1)
